# Stard4, StAR-related lipid transfer (START) domain containing 4 (Rattus norvegicus)

Lipid-related gene in the LIPID MAPS Proteome Database (LMP013079). Gene ID 291699. UniProt D3Z9I9.

Alternate names: stAR-related lipid transfer protein 4;
Map Location: 18p12
Similarity: Contains START domain
GO function: lipid binding (IEA)
Domains: START-like domain; START_lipid-bd_dom